One subsystem of rhto, a genome-scale metabolic model of Rhodotorula toruloides: 2 reactions.

1. linoleate transport, cytoplasm-mitochondrial membrane
   linoleate [cytoplasm] <=> linoleate [mitochondrial membrane]

2. linolenate transport, cytoplasm-mitochondrial membrane
   linolenate [cytoplasm] <=> linolenate [mitochondrial membrane]

Subsystem: Transport between c and mm